L-valine zwitterion (Homo sapiens): relations recorded in HumanCyc
The pairs below are inferred automatically from reactions and complexes. Any citations are for those, not for the pair itself.

L-valine zwitterion is used to produce Fructosyl valine.
L-valine zwitterion reacts with aldehydo-D-glucose.